Caption: Diagrammatic representation of the amino acid sequence of human preproinsulin (signal peptide–green, B-chain–red, C-peptide–orange, A-chain–dark blue) indicating sites of mutations identified in patients with diabetes as well as hyperinsulinemia and hyperproinsulinemia. Mutations shown in black disrupt proinsulin folding and/or disulfide bond formation leading to permanent neonatal diabetesmellitus (PNDM); mutations in light blue do not impair folding but are associated with reduced insulin receptor binding potency (hyperinsulinaemia); mutations in light green are associated with hyperproinsulinaemia and either impair proteolytic processing to insulin or, in the case of H34D, aggregation and sorting into dense-core granules of the regulated secretory pathway. Mutations in pink and purple were found in patients with a diagnosis of maturity-onset diabetes of the young (MODY) and type 1b diabetes, respectively. The R55C mutation has been found in patients with a diagnosis of type 1b diabetes as well as MODY. The mutations shown in gray (A23S, A23T, L68M and G84R) are rare variants without functional effects on proinsulin/insulin biosynthesis. The mutations shown in yellow are recessive mutations that affect insulin biosynthesis (mutation of the translation initiation Met) or cause the synthesis of a nonsense protein (Q62X)
Paper: Erratum to: Clinical and molecular genetics of neonatal diabetes due to mutations in the insulin gene. Julie Støy, et al. Rev Endocr Metab Disord. 2012 Mar;13(1):79-81. PMC3462912, F1
Pathway figure: Mutations identified in patients with diabetes as well as hyperinsulinemia and hyperproinsulinemia
